Reaction: hydroxypyruvaldehyde (MNXM18605) + NADP(+) (MNXM5) + H2O (WATER) = 2 H(+) (MNXM1) + 3-hydroxypyruvate (MNXM392) + NADPH (MNXM738702)
Mass and charge balanced.

The same reaction in each source database:
- SABIO-RK: H2O + NADP+ + Hydroxypyruvaldehyde = H+ + NADPH + 3-Hydroxypyruvate

Names: 2-oxoaldehyde dehydrogenase (NADP(+))
EC numbers: 1.2.1.49 (2-oxoaldehyde dehydrogenase (NADP(+)))
Source identifiers: SABIO-RK 10013
MetaNetX MNXR129358
